Warfarin
Sus scrofa, Comparative Toxicogenomics Database, MeSH D014859

Warfarin results in increased expression of mRNA:
- BMP2, LRP6, RUNX2 (PMID 34520801)
- TP53 (PMID 29358327)

Warfarin results in increased expression of protein:
- LRP6, RUNX2 (PMID 34520801)

Warfarin results in decreased expression of mRNA:
- SOX5, SOX9 (PMID 34520801)

Interactions in context:
- leptomycin B inhibits the reaction [Warfarin results in increased expression of BMP2 mRNA] (PMID 34520801)
- LRP6 protein affects the reaction [SOX5 protein inhibits the reaction [Warfarin results in increased expression of BMP2 mRNA]] (PMID 34520801)
- LRP6 protein affects the reaction [Warfarin results in increased expression of BMP2 mRNA] (PMID 34520801)
- SNAI2 protein promotes the reaction [[TP53 protein results in increased susceptibility to Warfarin] which results in increased expression of BMP2 mRNA] (PMID 29358327)
- SOX5 protein inhibits the reaction [Warfarin results in increased expression of BMP2 mRNA] (PMID 34520801)
- [TP53 protein results in increased susceptibility to Warfarin] which results in increased expression of BMP2 mRNA (PMID 29358327)
- [TP53 protein results in increased susceptibility to Warfarin] which results in increased expression of BMP2 protein (PMID 29358327)
- [TP53 protein results in increased susceptibility to Warfarin] which results in increased expression of CDKN1A protein (PMID 29358327)
- [TP53 protein results in increased susceptibility to Warfarin] which results in increased expression of EP300 protein (PMID 29358327)
- LRP6 protein affects the reaction [SOX5 protein inhibits the reaction [Warfarin results in increased expression of RUNX2 mRNA]] (PMID 34520801)
- LRP6 protein affects the reaction [Warfarin results in increased expression of RUNX2 mRNA] (PMID 34520801)
- SOX5 protein promotes the reaction [Warfarin promotes the reaction [SOX9 protein binds to LRP6 promoter]] (PMID 34520801)
- SOX5 protein promotes the reaction [Warfarin results in increased expression of LRP6 protein] (PMID 34520801)
- Warfarin promotes the reaction [SOX9 protein binds to LRP6 promoter] (PMID 34520801)
- Ammonium Chloride inhibits the reaction [SOX5 protein inhibits the reaction [Warfarin results in increased expression of RUNX2 mRNA]] (PMID 34520801)
- SNAI2 protein promotes the reaction [[TP53 protein results in increased susceptibility to Warfarin] which results in increased expression of RUNX2 mRNA] (PMID 29358327)
- SNAI2 protein promotes the reaction [[TP53 protein results in increased susceptibility to Warfarin] which results in increased expression of RUNX2 protein] (PMID 29358327)
- SOX5 protein inhibits the reaction [Warfarin promotes the reaction [SOX9 protein binds to RUNX2 promoter]] (PMID 34520801)
- SOX5 protein inhibits the reaction [Warfarin results in increased expression of RUNX2 mRNA] (PMID 34520801)
- SOX5 protein inhibits the reaction [Warfarin results in increased expression of RUNX2 protein] (PMID 34520801)
- [TP53 protein results in increased susceptibility to Warfarin] which results in increased expression of RUNX2 mRNA (PMID 29358327)
- [TP53 protein results in increased susceptibility to Warfarin] which results in increased expression of RUNX2 protein (PMID 29358327)
- Warfarin promotes the reaction [SOX9 protein binds to RUNX2 promoter] (PMID 34520801)
- SNAI2 protein promotes the reaction [TP53 protein results in increased susceptibility to Warfarin] (PMID 29358327)
- [TP53 protein results in increased susceptibility to Warfarin] which results in increased expression of SNAI2 protein (PMID 29358327)
- Warfarin promotes the reaction [TP53 protein binds to SNAI2 promoter] (PMID 29358327)
- SOX5 protein affects the reaction [Warfarin results in decreased expression of SOX9 mRNA] (PMID 34520801)
- SOX5 protein inhibits the reaction [Warfarin results in decreased expression of and affects the localization of SOX9 protein] (PMID 34520801)
- Warfarin promotes the reaction [SOX5 protein binds to SOX9 promoter] (PMID 34520801)
- Warfarin results in decreased expression of and affects the localization of SOX5 protein (PMID 34520801)
- Warfarin results in decreased expression of and affects the localization of SOX9 protein (PMID 34520801)
- TP53 protein results in increased susceptibility to Warfarin (PMID 29358327)
- Warfarin results in increased expression of and results in decreased acetylation of TP53 protein (PMID 29358327)

Effects on cell and tissue processes:
- SNAI2 protein promotes the reaction [[TP53 protein results in increased susceptibility to Warfarin] which results in increased activation of protein kinase B activity], in Aortic Valve, Cells, Cultured (PMID 29358327)
- [TP53 protein results in increased susceptibility to Warfarin] which results in increased activation of protein kinase B activity, in Aortic Valve, Cells, Cultured (PMID 29358327)
- leptomycin B inhibits the reaction [Warfarin results in increased alkaline phosphatase activity], in Aortic Valve, Cells, Cultured (PMID 34520801)
- LRP6 protein affects the reaction [SOX5 protein inhibits the reaction [Warfarin results in increased alkaline phosphatase activity]], in Aortic Valve, Cells, Cultured (PMID 34520801)
- LRP6 protein affects the reaction [Warfarin results in increased alkaline phosphatase activity], in Aortic Valve, Cells, Cultured (PMID 34520801)
- SOX5 protein inhibits the reaction [Warfarin results in increased alkaline phosphatase activity], in Aortic Valve, Cells, Cultured (PMID 34520801)
- Warfarin results in increased alkaline phosphatase activity, in Aortic Valve, Cells, Cultured (PMID 34520801)
- LRP6 protein affects the reaction [SOX5 protein inhibits the reaction [[Warfarin affects calcium ion homeostasis] which results in increased abundance of Calcium]], in Aortic Valve, Cells, Cultured (PMID 34520801)
- SOX5 protein inhibits the reaction [[Warfarin affects calcium ion homeostasis] which results in increased abundance of Calcium], in Aortic Valve, Cells, Cultured (PMID 34520801)
- Warfarin affects calcium ion homeostasis, in Aortic Valve, Cells, Cultured (PMID 34520801)
- [Warfarin affects calcium ion homeostasis] which results in increased abundance of Calcium, in Aortic Valve, Cells, Cultured (PMID 34520801)
- [TP53 protein results in increased susceptibility to Warfarin] which results in increased histone H3 acetylation, in Aortic Valve, Cells, Cultured (PMID 29358327)
- [TP53 protein results in increased susceptibility to Warfarin] which results in increased histone H4 acetylation, in Aortic Valve, Cells, Cultured (PMID 29358327)
- SNAI2 protein promotes the reaction [TP53 protein promotes the reaction [Warfarin results in increased positive regulation of alkaline phosphatase activity]], in Aortic Valve, Cells, Cultured (PMID 29358327)
- SNAI2 protein promotes the reaction [Warfarin results in increased positive regulation of alkaline phosphatase activity], in Aortic Valve, Cells, Cultured (PMID 29358327)
- TP53 protein promotes the reaction [Warfarin results in increased positive regulation of alkaline phosphatase activity], in Aortic Valve, Cells, Cultured (PMID 29358327)
- Warfarin results in increased positive regulation of alkaline phosphatase activity, in Aortic Valve, Cells, Cultured (PMID 29358327)
- SNAI2 protein promotes the reaction [TP53 protein promotes the reaction [Warfarin results in increased positive regulation of biomineral tissue development]], in Aortic Valve, Cells, Cultured (PMID 29358327)
- SNAI2 protein promotes the reaction [TP53 protein promotes the reaction [[Warfarin results in increased positive regulation of biomineral tissue development] which results in increased abundance of Calcium]], in Aortic Valve, Cells, Cultured (PMID 29358327)
- SNAI2 protein promotes the reaction [Warfarin results in increased positive regulation of biomineral tissue development], in Aortic Valve, Cells, Cultured (PMID 29358327)
- SNAI2 protein promotes the reaction [[Warfarin results in increased positive regulation of biomineral tissue development] which results in increased abundance of Calcium], in Aortic Valve, Cells, Cultured (PMID 29358327)
- TP53 protein promotes the reaction [Warfarin results in increased positive regulation of biomineral tissue development], in Aortic Valve, Cells, Cultured (PMID 29358327)
- TP53 protein promotes the reaction [[Warfarin results in increased positive regulation of biomineral tissue development] which results in increased abundance of Calcium], in Aortic Valve, Cells, Cultured (PMID 29358327)
- Warfarin results in increased positive regulation of biomineral tissue development, in Aortic Valve, Cells, Cultured (PMID 29358327)
- [Warfarin results in increased positive regulation of biomineral tissue development] which results in increased abundance of Calcium, in Aortic Valve, Cells, Cultured (PMID 29358327)
- SNAI2 protein promotes the reaction [[TP53 protein results in increased susceptibility to Warfarin] which results in increased positive regulation of pathway-restricted SMAD protein phosphorylation], in Aortic Valve, Cells, Cultured (PMID 29358327)
- [TP53 protein results in increased susceptibility to Warfarin] which results in increased positive regulation of pathway-restricted SMAD protein phosphorylation, in Aortic Valve, Cells, Cultured (PMID 29358327)
